Interleukin-17A in Alzheimer’s Disease: Recent Advances and Controversies
Interleukin-17A in Alzheimer’s Disease: Recent Advances and Controversies. Xin-Zhu Yan, et al. Curr Neuropharmacol. 2022 Feb 17;20(2):372-383. PMC9413786, F1

The controversial issues on IL-17A in Alzheimer’s disease. (A, B). Evidence shows that IL-17A and IL-17A-producing Th17 cells are elevated in AD patients’ brain parenchyma, cerebrospinal fluid, lymph nodes and peripheral blood (A). However, the contrary evidence exists that IL-17A level is decreased in AD patients’ peripheral blood (B). (C). A diagram of Amyloid Precursor Protein (APP) processing pathway. APP is first cleaved by β-secretase β-site APP cleaving enzyme1 (BACE1) to liberate the soluble ectodomain of APP—soluble APPβ (s APPβ), and the intracellular domain C-Terminal Fragment (CTF) of APP (β-CTF). β-CTF is further processed by γ-secretase to release the APP intracellular domain (AICD) and Aβ peptides. (D). IL-17A induces Aβ accumulation by promoting Aβ production and impairing Aβ removal, which are through reducing the ability of microglia and macrophages to remove Aβ accumulation, and upregulating the APP and BACE1 expression level. Moreover, the Aβ peptides could bind to Toll-like receptors and activate NF-κB, which further promote IL-17A production and ultimately aggravate Aβ accumulation. (E). The contrary evidence shows that Il-17A could upregulate ATP-binding cassette subfamily A member 1 (ABCA1) expression to facilitate Aβ transportation from brain into the blood circulation, thus reducing Aβ accumulation. (F, G). IL-17A deteriorates cognitive function (F) whereas the controversial evidence support that IL-17A promotes cognition (G).

Text mining of the figure suggests these Homo sapiens genes: IL17A, NFKB1, IL17F, APP, SUCLA2
